MNXR159885: Long O-antigen consisting of 25 repeat units group O:28ac to lipopolysaccharide ligase

Reaction: Periplasmic lipopolysaccharide group O:28ac with a long O antigen polysaccharide (MNXM1092105) + undecaprenyl diphosphate (MNXM1364680) = Periplasmic O antigen group O:28ac polysaccharide with a long chain length (25 repeat units) (MNXM1092313) + Core oligosaccharide lipid A (MNXM47647)
Not balanced or not checked.
Compounds:
- Periplasmic lipopolysaccharide group O:28ac with a long O antigen polysaccharide (MNXM1092105; biggM:LPS28ac__L)
- undecaprenyl diphosphate (MNXM1364680; chebi:53042), C55H92O7P2, charge 0, SMILES CC(C)=CCCC(C)=CCCC(C)=CCCC(C)=CCCC(C)=CCCC(C)=CCCC(C)=CCCC(C)=CCCC(C)=CCCC(C)=CCCC(C)=CCOP(=O)(O)OP(=O)(O)O
- Periplasmic O antigen group O:28ac polysaccharide with a long chain length (25 repeat units) (MNXM1092313; biggM:OA28ac__L)
- Core oligosaccharide lipid A (MNXM47647; biggM:colipa), C176H307N2O100P4, charge -7, SMILES CCCCCCCCCCCCCC(=O)OC(CCCCCCCCCCC)CC(=O)OC1C(NC(=O)CC(CCCCCCCCCCC)OC(=O)CCCCCCCCCCC)C(OCC2OC(OP(=O)([O-])O)C(NC(=O)CC(O)CCCCCCCCCCC)C(OC(=O)CC(O)CCCCCCCCCCC)C2O)OC(COC2(C(=O)[O-])CC(OC3(C(=O)[O-])CC(OC4(C(=O)[O-])CC(O)C(O)C(C(O)CO)O4)C(OC4OC(C)C(O)C(O)C4O)C(C(O)CO)O3)C(OC3OC(C(O)CO)C(OP(=O)([O-])O)C(OC4OC(C(O)COC5OC(C(O)CO)C(O)C(O)C5O)C(OP(=O)([O-])O)C(OC5OC(COC6OC(CO)C(O)C(O)C6O)C(O)C(OC6OC(CO)C(O)C(O)C6OC6OC(COC7OC(C(O)CO)C(O)C(O)C7O)C(O)C(O)C6O)C5O)C4O)C3O)C(C(O)CO)O2)C1OP(=O)([O-])O

The same reaction in each source database:
- BiGG OA28acLL (Long O-antigen consisting of 25 repeat units group O:28ac to lipopolysaccharide ligase): H+ + Undecaprenyl diphosphate + Periplasmic lipopolysaccharide group O:28ac with a long O antigen polysaccharide = Core oligosaccharide lipid A + Periplasmic O antigen group O:28ac polysaccharide with a long chain length (25 repeat units)
